EDNRA: pathway-derived functional interactions
Reactome functional interaction network. Organism: Homo sapiens.

EDNRA acts on [activation] ADCY1, ADCY2, ADCY3, ADCY4, ADCY5, ADCY6, ADCY7, ADCY8, ADCY9, AKT1, EGF, EGFR, JAK2, MAPK8, RAC1, SLC9A1.
EDNRA acts on [catalysis, same complex, shared input] GNA11.
EDNRA is acted on by [catalysis, shared input] CYSLTR1, CYSLTR2.
EDNRA is functionally linked, without direction, to [same complex, same reaction, shared input] EDN1.
EDNRA is functionally linked, without direction, to [same complex, shared input] EDN2, EDN3, GNA12, GNA14, GNA15, GNAL, GNAQ, GNAS, GNB1, GNG2, PLCB1, PLCB2, PLCB3.